Organism: Homo sapiens
Source: DisGeNet, disease

Members (6):
1. CALR, EZH2, JAK2, MPL, SH2B3, TET2

Category: Primary Myelofibrosis